# DNA-binding protein inhibitor ID4
KEGG ortholog K17695
Symbol: ID4

[Pathways]
- TGF-beta signaling pathway (map04350)
- Signaling pathways regulating pluripotency of stem cells (map04550)

[Functional classification]
- KEGG Orthology (KO) > Brite Hierarchies > Protein families: genetic information processing > Transcription factors
- Transcription factors > Eukaryotic type > Basic helix-loop-helix (bHLH) > HLH domain only

[Genes in model organisms]
- Homo sapiens (human): ID4
- Mus musculus (house mouse): Id4
- Rattus norvegicus (rat): Id4
- Danio rerio (zebrafish): id4

[References]
- Ruzinova MB and Benezra R. Id proteins in development, cell cycle and cancer. Trends Cell Biol 13:410-8 (2003) doi:10.1016/S0962-8924(03)00147-8
- Rigolet M et al. cDNA cloning, tissue distribution and chromosomal localization of the human ID4 gene. DNA Res 5:309-13 (1998) PMID:9872455
